Sco-GEM: 3-hydroxyquinaldate biosynthesis
Organism: Streptomyces coelicolor A3(2)
1 reaction and 1 gene.
The model file names no subsystems; reactions are grouped by the subsystem or pathway that their identifiers have in BiGG, VMH, KEGG or MetaCyc, so a group may be only a fragment of its pathway.

- 3-hydroxykynurenate + H+ + NADPH => 3-hydroxyquinaldate + H2O + NADP+ in the cytoplasm. 3-hydroxykynurenate reductase/dehydratase, encoded by G_SCO2476.